Vascular inflammation, NK cell/monocyte crosstalk and angiotensin II in cardiac ischemic injury
Interplay of NK cells and monocytes in vascular inflammation and myocardial infarction. Maike Knorr, et al. Front Physiol. 2014;5:295. PMC4132269, Figure 2

Vascular inflammation, NK cell/monocyte crosstalk and angiotensin II in cardiac ischemic injury. In cardiac ischemia reperfusion injury and remodeling after MI, vascular inflammation plays a central role. Monocytes transmigrate into the infarcted zone and transdifferentiate into macrophages, that can exert various functions in remodeling depending on the microenvironment provided by cytokines (e.g., IL-12, IL-18, IFN-γ), chemokines (e.g., RANTES/CCL5, MCP-1/CCR2), integrins (e.g., VCAM-1, ICAM-1) and soluble lipid factors like resolvins, lipoxins, and maresins. Signaling through angiotensin II and its downstream hormone aldosterone plays a central mechanistic role in this process. It leads to deployment of AT1R+ monocytes from the spleen to the infarcted area, increases (in red) or attenuates (in blue) chemokine and cytokine expression from the endothelium and from leukocytes, fosters monocyte transmigration and -differentiation and supports a reciprocal program of activation between NK cells and monocytes. While parts of this crosstalk have been partially investigated in this setting (e.g., the T-bet/IFN-γ/IL-12 pathway), most aspects of mutual NK cell/monocyte activation are not known in the setting of vascular inflammation and cardiac ischemic injury. This includes interaction between CD40 and CD154 (Bellora et al., ), CD48 and 2B4 (Nedvetzki et al., ) and NKG2D and retinoic acid inducible-1 (RAI-1) or members of the MHC class-I related chain (MIC) family of proteins, like MICA (Hamerman et al., ; Kloss et al., ). All of these are known to increase IFN-γ production by NK cells and CD69 expression on NK cells in infection or lipopoplysaccharide-driven models. Abbreviations: CD, cluster of differentiation; IL, interleukin; ATII, angiotensin II; AT1R, ATII receptor type 1; MR, mineralocorticoid receptor. Red letters: induced/activated by ATII/Aldosterone. Blue letters: attenuated by ATII/Aldosterone.

Possible Homo sapiens genes, matched automatically to the figure's text: CD40, VCAM1, CCR2, CD48, RAI1, MICA, ICAM1
